SIRPA
Organism: Homo sapiens

Complexes listed under this subunit:
SIRPA x2, CD47 x2 [PDB; PDB:2jjs, PDB:2jjt, PDB:7ygg, PDB:4cmm]
Shps1-Pyk2 complex: SIRPB1, SIRPA, PTK2B, SIRPG [Compleat; PMID 10469599]
SIRPA x2 [PDB; PDB:6nmu, PDB:2uv3, PDB:7st5, PDB:6nms, PDB:6nmr, PDB:6bit]
Sirpa-Pik3cg complex: SIRPB1, PIK3CG, SIRPA, SIRPG [Compleat; PMID 15797027]
Shps1-Fyb-Skap55r complex: SIRPB1, FYB1, SKAP2, SIRPA, SIRPG [Compleat; PMID 10469599]